MNXR161349: Phospholipid: diacylglycerol acyltransferase (16:1(9Z)/20:5(5Z,8Z,11Z,14Z,17Z)/16:0)

Reaction: 1,2-Diacyl-sn-glycerol(16:1(9Z)/20:5(5Z,8Z,11Z,14Z,17Z)) + Phosphatidylethanolamine(16:1(9Z)/16:0) = Triacylglycerol (16:1(9Z)/20:5(5Z,8Z,11Z,14Z,17Z)/16:0) + a 1-acyl-sn-glycero-3-phosphoethanolamine (n-C16:1)
Not balanced or not checked.
Compounds:
- 1,2-Diacyl-sn-glycerol(16:1(9Z)/20:5(5Z,8Z,11Z,14Z,17Z)) (MNXM1091529; biggM:12dgr1619Z205n3)
- Phosphatidylethanolamine(16:1(9Z)/16:0) (MNXM1093856; biggM:pe1619Z160)
- Triacylglycerol (16:1(9Z)/20:5(5Z,8Z,11Z,14Z,17Z)/16:0) (MNXM1094202; biggM:tag1619Z205n3160)
- a 1-acyl-sn-glycero-3-phosphoethanolamine (n-C16:1) (MNXM6601; metacycM:CPD0-2151), C21H42NO7P, charge 0, SMILES CCCCCCCCC=CCCCCCC(=O)OC[C@@H](O)COP(=O)([O-])OCC[NH3+]

The same reaction in each source database:
- BiGG PLDAGAT_HDE_EPA_PALM_PE_11_c (Phospholipid: diacylglycerol acyltransferase (16:1(9Z)/20:5(5Z,8Z,11Z,14Z,17Z)/16:0)): 1-Acyl-sn-glycero-3-phosphoethanolamine (n-C16:1) + Triacylglycerol (16:1(9Z)/20:5(5Z,8Z,11Z,14Z,17Z)/16:0) = 1,2-Diacyl-sn-glycerol(16:1(9Z)/20:5(5Z,8Z,11Z,14Z,17Z)) + Phosphatidylethanolamine(16:1(9Z)/16:0)
